Organism: Homo sapiens
Source: LM22 leukocyte signature matrix

Signature genes expressed highest in this cell type (13):
FCN1, CFP, S100A12, CD1D, ASGR2, CD33, VNN1, ASGR1, CLEC7A, NLRP3, UPK3A, CCR2, HPSE

Cell type: Monocytes
